Organism: Escherichia coli K-12

Subunits
NADH-quinone oxidoreductase subunit A (nuoA, UniProt P0AFC3), EC 1.6.99.5. Involved in oxidoreductase activity, acting on NADH or NADPH. NDH-1 shuttles electrons from NADH, via FMN and iron- sulfur (Fe-S) centers, to quinones in the respiratory chain. The immediate electron acceptor for the enzyme in this species is believed to be ubiquinone. Couples the redox reaction to proton translocation (for every two electrons transferred, four hydrogen ions are translocated across the cytoplasmic membrane), and thus conserves the redox energy in a proton gradient.
NADH-quinone oxidoreductase subunit H (nuoH, UniProt P0AFD4), EC 1.6.99.5. Involved in oxidation-reduction process. NDH-1 shuttles electrons from NADH, via FMN and iron- sulfur (Fe-S) centers, to quinones in the respiratory chain. The immediate electron acceptor for the enzyme in this species is believed to be ubiquinone. Couples the redox reaction to proton translocation (for every two electrons transferred, four hydrogen ions are translocated across the cytoplasmic membrane), and thus conserves the redox energy in a proton gradient. This subunit may bind ubiquinone.
NADH-quinone oxidoreductase subunit J (nuoJ, UniProt P0AFE0), EC 1.6.99.5. Involved in NADH dehydrogenase (ubiquinone) activity. NDH-1 shuttles electrons from NADH, via FMN and iron- sulfur (Fe-S) centers, to quinones in the respiratory chain. The immediate electron acceptor for the enzyme in this species is believed to be ubiquinone. Couples the redox reaction to proton translocation (for every two electrons transferred, four hydrogen ions are translocated across the cytoplasmic membrane), and thus conserves the redox energy in a proton gradient.
NADH-quinone oxidoreductase subunit K (nuoK, UniProt P0AFE4), EC 1.6.99.5. Involved in oxidoreductase activity, acting on NADH or NADPH. There are 2 NADH dehydrogenases in E.coli, however only this complex is able to use dNADH (reduced nicotinamide hypoxanthine dinucleotide, deamino-NADH) and dNADH-DB (dimethoxy- 5-methyl-6-decyl-1,4-benzoquinone) as substrates.
NADH-quinone oxidoreductase subunit L (nuoL, UniProt P33607), EC 1.6.99.5. Involved in NADH dehydrogenase (ubiquinone) activity. NDH-1 shuttles electrons from NADH, via FMN and iron- sulfur (Fe-S) centers, to quinones in the respiratory chain. The immediate electron acceptor for the enzyme in this species is believed to be ubiquinone. Couples the redox reaction to proton translocation (for every two electrons transferred, four hydrogen ions are translocated across the cytoplasmic membrane), and thus conserves the redox energy in a proton gradient.
NADH-quinone oxidoreductase subunit M (nuoM, UniProt P0AFE8), EC 1.6.99.5. Involved in NADH dehydrogenase (ubiquinone) activity. NDH-1 shuttles electrons from NADH, via FMN and iron- sulfur (Fe-S) centers, to quinones in the respiratory chain. The immediate electron acceptor for the enzyme in this species is believed to be ubiquinone. Couples the redox reaction to proton translocation (for every two electrons transferred, four hydrogen ions are translocated across the cytoplasmic membrane), and thus conserves the redox energy in a proton gradient.
NADH-quinone oxidoreductase subunit N (nuoN, UniProt P0AFF0), EC 1.6.99.5. Involved in NADH dehydrogenase (ubiquinone) activity. NDH-1 shuttles electrons from NADH, via FMN and iron- sulfur (Fe-S) centers, to quinones in the respiratory chain. The immediate electron acceptor for the enzyme in this species is believed to be ubiquinone. Couples the redox reaction to proton translocation (for every two electrons transferred, four hydrogen ions are translocated across the cytoplasmic membrane), and thus conserves the redox energy in a proton gradient.
NADH-quinone oxidoreductase subunit E (nuoE, UniProt P0AFD1), EC 1.6.99.5. Involved in oxidoreductase activity. NDH-1 shuttles electrons from NADH, via FMN and iron- sulfur (Fe-S) centers, to quinones in the respiratory chain. The immediate electron acceptor for the enzyme in this species is believed to be ubiquinone. Couples the redox reaction to proton translocation (for every two electrons transferred, four hydrogen ions are translocated across the cytoplasmic membrane), and thus conserves the redox energy in a proton gradient.
NADH-quinone oxidoreductase subunit F (nuoF, UniProt P31979), EC 1.6.99.5. Involved in NADH dehydrogenase (ubiquinone) activity. NDH-1 shuttles electrons from NADH, via FMN and iron- sulfur (Fe-S) centers, to quinones in the respiratory chain. The immediate electron acceptor for the enzyme in this species is believed to be ubiquinone. Couples the redox reaction to proton translocation (for every two electrons transferred, four hydrogen ions are translocated across the cytoplasmic membrane), and thus conserves the redox energy in a proton gradient.
NADH-quinone oxidoreductase subunit B (nuoB, UniProt P0AFC7), EC 1.6.99.5. Involved in NADH dehydrogenase (ubiquinone) activity. NDH-1 shuttles electrons from NADH, via FMN and iron- sulfur (Fe-S) centers, to quinones in the respiratory chain. The immediate electron acceptor for the enzyme in this species is ubiquinone. Couples the redox reaction to proton translocation (for every two electrons transferred, four hydrogen ions are translocated across the cytoplasmic membrane), and thus conserves the redox energy in a proton gradient.
NADH-quinone oxidoreductase subunit G (nuoG, UniProt P33602), EC 1.6.99.5. Involved in electron carrier activity. NDH-1 shuttles electrons from NADH, via FMN and iron- sulfur (Fe-S) centers, to quinones in the respiratory chain. The immediate electron acceptor for the enzyme in this species is believed to be ubiquinone. Couples the redox reaction to proton translocation (for every two electrons transferred, four hydrogen ions are translocated across the cytoplasmic membrane), and thus conserves the redox energy in a proton gradient.
NADH-quinone oxidoreductase subunit C/D (nuoC, UniProt P33599), EC 1.6.99.5. Involved in oxidoreductase activity, acting on NADH or NADPH. NDH-1 shuttles electrons from NADH, via FMN and iron- sulfur (Fe-S) centers, to quinones in the respiratory chain. The immediate electron acceptor for the enzyme in this species is believed to be ubiquinone. Couples the redox reaction to proton translocation (for every two electrons transferred, four hydrogen ions are translocated across the cytoplasmic membrane), and thus conserves the redox energy in a proton gradient.
NADH-quinone oxidoreductase subunit I (nuoI, UniProt P0AFD6), EC 1.6.99.5. Involved in electron carrier activity. NDH-1 shuttles electrons from NADH, via FMN and iron- sulfur (Fe-S) centers, to quinones in the respiratory chain. The immediate electron acceptor for the enzyme in this species is believed to be ubiquinone. Couples the redox reaction to proton translocation (for every two electrons transferred, four hydrogen ions are translocated across the cytoplasmic membrane), and thus conserves the redox energy in a proton gradient.

Transport
NADH [Cytosol] + 5 Hydrogen Ion [Cytosol] + Ubiquinone-1 [Inner Membrane] => Hydrogen Ion [Periplasmic Space] + NAD [Cytosol] + Ubiquinol-1 [Inner Membrane]; enzyme in Inner Membrane

Enzyme or complex: NADH:ubiquinone oxidoreductase I